Pathway figure: Ribosomal stress (RS) pathway and its hypothetical role in neurodevelopmental syndromes
Paper: Ribosomal biogenesis as an emerging target of neurodevelopmental pathologies. Michal Hetman, et al. J Neurochem. ;148(3):325-347. PMC6347560, Figure 1
Possible Homo sapiens genes, matched automatically to the figure's text: POLL, POLI, MDM2, NPM1, TP53

Caption: Dysregulated ribosomal biogenesis results in molar imbalances of ribosomal components. In effect, the 5S ribonucleoprotein (5S RNP) that includes RPL11, RPL5 and 5S rRNA, instead of being used for 60S LSU production, binds to MDM2/HDM2 inhibiting its ubiquitin ligase activity towards TP53. TP53 accumulates activating apoptosis or cell cycle arrest. Besides 5S RNP, also other RPs or RBFs may regulate TP53 stabilization and/or activity. The RS pathway may contribute to neurogenesis failure and microcephaly as well as hypomyelinating leukodystrophies (see text for more details).
